A-LIPID-HYDROPEROXIDE (cpd22225) in ModelSEED biochemistry

formula HO2R, charge 0; SMILES *OO

Synonyms: a hydroperoxy-fatty-acyl-[lipid]

MetaCyc A-LIPID-HYDROPEROXIDE

Consumed in:
- 2 GSH + H+ + A-LIPID-HYDROPEROXIDE <=> 2 H2O + Oxidized glutathione + Lipids (rxn17047, EC 1.11.1.12)
- 18-Hydroxyoleate + A-LIPID-HYDROPEROXIDE <=> 9,10-Epoxy-18-hydroxystearate + Alcohols (rxn20994, EC 1.11.-.-)
- Oleate + A-LIPID-HYDROPEROXIDE <=> cis-9,10-Epoxystearic acid + Alcohols (rxn25849, EC 1.11.-.-)
- 2 GSH + A-LIPID-HYDROPEROXIDE <=> H2O + Alcohol (rxn41643, EC 1.11.1.12)
- 18-Hydroxyoleate + A-LIPID-HYDROPEROXIDE <=> Alcohol + 9,10-Epoxy-18-hydroxystearate (rxn42893)
- Oleate + A-LIPID-HYDROPEROXIDE <=> Alcohol + cis-9,10-Epoxystearic acid (rxn45647)